Reaction: 4-Hydroxy-L-threonine <-> CO2 + 3-Aminopropane-1,2-diol (SABIO-RK)
KEGG Reaction: R05087